A human signalling or metabolic network element (an asterisk marks a variant)

[Definition]
CCL1 -| vGPCR

[Steps]
Step 1: CCL1 inhibits vGPCR.

[Perturbants]
- K21667 (vGPCR)  vGPCR; KSHV G-protein coupled receptor

[Genes]
- CCL1; C-C motif chemokine ligand 1 (GeneID 6346)

The network described above: CCL1 to KSHV vGPCR signaling
KEGG network element N01218, Homo sapiens
Type: Pathogen

[Network maps]
- Cytokine-cytokine receptor interaction (viruses) (nt06150)

[Pathways]
- Viral protein interaction with cytokine and cytokine receptor (hsa04061)

[Diseases]
- Kaposi sarcoma (H00041)

[References]
- Pontejo SM and Murphy PM. Chemokines encoded by herpesviruses. J Leukoc Biol 102:1199-1217 (2017) doi:10.1189/jlb.4RU0417-145RR
- de Munnik SM et al. Modulation of cellular signaling by herpesvirus-encoded G protein-coupled receptors. Front Pharmacol 6:40 (2015) doi:10.3389/fphar.2015.00040
- Vischer HF et al. Herpesvirus-encoded GPCRs: neglected players in inflammatory and proliferative diseases? Nat Rev Drug Discov 13:123-39 (2014) doi:10.1038/nrd4189
